Organism: Homo sapiens
Source: CORUM
Purification: coimmunoprecipitation
Reference: PMID 15775969

Subunits (2):
- BGN (biglycan): Biglycan
- BMP4 (bone morphogenetic protein 4): Bone morphogenetic protein 4

Complex: BMP4-BGN complex
Functions: signaling
